The phantom burster model for pancreatic beta-cells (CellML model, repository ModelEngineering/ExplorerSB)

Publication: PMID 11106596

This model has been rebuilt according to the author's original XPPAUT code, which can be found here. This version of the CellML model represents the fast bursting model where gs1=20. The model replicates figure 2 in the published paper. The model runs in both PCEnv and COR and the units are consistent.
ABSTRACT: Pancreatic beta-cells exhibit bursting oscillations with a wide range of periods. Whereas periods in isolated cells are generally either a few seconds or a few minutes, in intact islets of Langerhans they are intermediate (10-60 s). We develop a mathematical model for beta-cell electrical activity capable of generating this wide range of bursting oscillations. Unlike previous models, bursting is driven by the interaction of two slow processes, one with a relatively small time constant (1-5 s) and the other with a much larger time constant (1-2 min). Bursting on the intermediate time scale is generated without need for a slow process having an intermediate time constant, hence phantom bursting. The model suggests that isolated cells exhibiting a fast pattern may nonetheless possess slower processes that can be brought out by injecting suitable exogenous currents. Guided by this, we devise an experimental protocol using the dynamic clamp technique that reliably elicits islet-like, medium period oscillations from isolated cells. Finally, we show that strong electrical coupling between a fast burster and a slow burster can produce synchronized medium bursting, suggesting that islets may be composed of cells that are intrinsically either fast or slow, with few or none that are intrinsically medium.
The original paper reference is cited below:
The phantom burster model for pancreatic beta-cells, Richard Bertram, Joseph Previte, Arthur Sherman, Tracie A. Kinard and Leslie S. Satin, 2000, Biophysical Journal, 79, 2880-2892. PubMed ID: 11106596

Component membrane
  values: Cm = 4524 femtoF, V = -43 millivolt
  d(V)/dtime = (-(ICa + IK + Il + Is1 + Is2)) / Cm
Component Ca_current
  values: Vm = -22 millivolt, VCa = 100 millivolt, gCa = 280 picoS, sm = 7.5 millivolt
  minf = 1 / (1 + exp((Vm - V) / sm))
  ICa = gCa * minf * (V - VCa)
Component rapid_K_current
  values: VK = -80 millivolt, gK = 1300 picoS, n = 0.03, lambda = 1.1, tnbar = 9.09, Vn = -9 millivolt, sn = 10 millivolt
  IK = gK * n * (V - VK)
  d(n)/dtime = lambda * (ninf - n) / (taun * 1)
  ninf = 1 / (1 + exp((Vn - V) / sn))
  taun = tnbar / (1 + exp((V - Vn) / sn))
Component slow_K_current
  values: gs1 = 20 picoS, s1 = 0.1, Vs1 = -40 millivolt, ss1 = 0.5 millivolt, taus1 = 1000
  Is1 = gs1 * s1 * (V - VK)
  s1inf = 1 / (1 + exp((Vs1 - V) / ss1))
  d(s1)/dtime = (s1inf - s1) / (taus1 * 1)
Component very_slow_K_current
  values: Vs2 = -42 millivolt, s2 = 0.434, ss2 = 0.4 millivolt, gs2 = 32 picoS, taus2 = 120000
  Is2 = gs2 * s2 * (V - VK)
  s2inf = 1 / (1 + exp((Vs2 - V) / ss2))
  d(s2)/dtime = (s2inf - s2) / (taus2 * 1)
Component leak_current
  values: gl = 25 picoS, Vl = -40 millivolt
  Il = gl * (V - Vl)